PE16 (Esterase PE16, L7N697), Mycobacterium tuberculosis H37Rv
============================================================

Lipid metabolism enzyme curated in SwissLipids (SLP:000001335). Curated reactions: 3.

1. H2O + hexanoate ester => aliphatic alcohol + hexanoate + H+ (RHEA:47353)
2. octanoate ester + H2O => aliphatic alcohol + H+ + octanoate (RHEA:47357)
3. H2O + butanoate ester => aliphatic alcohol + H+ + butyrate (RHEA:47349)